Pathway figure: Organization of the ilv-leu operon
Paper: Repression of branched-chain amino acid synthesis in Staphylococcus aureus is mediated by isoleucine via CodY, and by a leucine-rich attenuator peptide. Julienne C. Kaiser, et al. PLoS Genet. 2018 Jan;14(1):e1007159. PMC5794164, F1
Possible Homo sapiens genes, matched automatically to the figure's text: ESCO2

Caption: Top diagram is a schematic of the BCAA biosynthetic pathway in S. aureus. Bottom diagram depicts the genomic context of the BCAA biosynthetic genes in the USA300 FPR3757 genome. Regulatory features and their coordinates relative to the transcription start site are depicted, including the canonical CodY binding motifs [,] and the ribosome binding site (RBS).
